Reaction: O2 + Homogentisate <-> 4-Maleylacetoacetate (SABIO-RK)

Mus musculus: homogentisate 1,2-dioxygenase (EC 1.13.11.5).
  - Homogentisate + O2 => 4-Maleylacetoacetate; rate law Michaelis-Menten; pH 6, 22 °C; concentration(Fe2+) 0.0005 M, Km(Homogentisate) 0.000188 M, Vmax 2.647e-05 katal g^-1, concentration(Homogentisate) 6.6e-05 to 0.0005 M
  - Homogentisate + O2 => 4-Maleylacetoacetate; rate law Michaelis-Menten; pH 6, 22 °C; concentration(Homogentisate) 0.005 M, Vmax 2.647e-05 katal g^-1, concentration(Fe2+) 1.3e-05 to 0.0001 M, Km(Fe2+) 1.9e-05 M